Possible Homo sapiens genes, matched automatically to the figure's text: APC, MDM2, GNAS, FGFR1, KRAS, TRPV4, NF1, CTNNB1, BRAF

Caption: Genetic pathways effected by mutations in maxillofacial bone tumours. a Osteomas in context of Gardner syndrome harbour APC mutations. APC mutations disable ubiquitination of β-catenin by β-TrCP, resulting in absence of the active destruction complex and no proteasomal degradation of β-catenin. Consequently, β-catenin levels rise causing cell proliferation, growth and differentiation. b MDM2 gene amplification in low-grade osteosarcoma leads to increased proteasomal degradation of P53, as MDM2 enables ubiquitination of P53, resulting in evading apoptosis. c The GNAS gene encodes subunit of G protein (α) and is important in the GCPR signalling pathway. GNAS mutation in fibrous dysplasia leads to increased levels of CAMP, thereby activation of CREB causing increased expression FGF23, resulting in mineralisation defect. GNAS mutations can also cause elevated levels of AKT, leading to evading apoptosis. d FGFR1, TRPV4 and KRAS gain-of-function mutations lead to an increase activation ERK1/2 and thus overactivation of the RAS/MAP kinase pathway in central giant cell granuloma or peripheral giant cell granuloma. NF1 loss-of-function mutations in context of neurofibromatosis type 1 result in loss of inhibition of RAS
Paper: Molecular findings in maxillofacial bone tumours and its diagnostic value. Arjen H.G. Cleven, et al. Virchows Arch. 2020;476(1):159-174. PMC6968989, F2
Pathway figure: Genetic pathways effected by mutations in maxillofacial bone tumours
